safingol
Sus scrofa, Comparative Toxicogenomics Database, MeSH C005682

Effects on cell and tissue processes:
- [deoxynivalenol affects regulation of metabolic process] which results in decreased abundance of safingol, in Serum (PMID 35307453)
